ARP4 Scer binds ATP
GO-CAM causal activity model. Organism: Saccharomyces cerevisiae S288C.

Activities:
1. ATP binding, enabled by ARP4 [direct assay: PMID 16088870]

Gene products: ARP4